Type: protein
Organism: Homo sapiens

Targets:
[this protein] stabilizes ATG5 by deubiquitination. PMID 36528756
[this protein] stabilizes BECN1 by deubiquitination; target in Vps34 Complex I. PMID 21962518
[this protein] stabilizes MYC by deubiquitination. PMID 27923907
[this protein] up-regulates the activity of UBL4A by deubiquitination at Lys48. PMID 24424410

Regulator: USP13
Identifier: Q92995
Protein name: Ubiquitin carboxyl-terminal hydrolase 13